RA signaling and OFCs
Genetics and signaling mechanisms of orofacial clefts. Kurt Reynolds, et al. Birth Defects Res. ;112(19):1588-1634. PMC7883771, F3

The retinoid signaling and metabolic pathway components associated with OFCs demonstrated in mouse models are listed in red. cp, cleft palate.

Automatic matches of the figure's words to Homo sapiens gene names (unchecked): LRP6, ALDH1A3, CP, CYP26A1, CYP26B1, RERE, TBX1, SHH
